# KCNV1-KCNB2 complex

Organism: Homo sapiens
Source: CORUM
Cell line: Transfected COS1 cells
Purification: coimmunoprecipitation
Reference: PMID 8670833

At lower levels, Kv8.1 associates with Kv2.1 and Kv2.2 to form hybrid Kv8.1/Kv2 channels, which have new biophysical properties and more particularly modified properties of the inactivation process as compared with homopolymers of Kv2.1 or Kv2.2 channels. The same effects have been seen by coexpressing the Kv8.1 subunit and the Kv2.2 subunit in COSm6 cells. In these cells, Kv8.1 expressed alone remains in intracellular compartments, but it can reach the plasma membrane when it associates with Kv2.2, and it then also forms new types of Kv8.1/Kv2. 2 channels. Present results indicate that Kv8.1 when expressed at low concentrations acts as a modifier of Kv2.1 and Kv2.2 activity, while when expressed at high concentrations in oocytes it completely abolishes Kv2.1, Kv2.2, or Kv3.4 K+ channel activity (PMID: 9079713).

Subunits (2):
- KCNB2 (potassium voltage-gated channel subfamily B member 2): Potassium voltage-gated channel subfamily B member 2
- KCNV1 (potassium voltage-gated channel modifier subfamily V member 1): Potassium voltage-gated channel subfamily V member 1

Functions: voltage-gated potassium channel complex; potassium ion transmembrane transport
